MNXR207015: reaction in the MetaNetX namespace

Reaction: phosphatidate(2-) + N-tridecanoyl-ethanolamine = 1-Tridecanoylglycerophosphoethanolamine (C13:0 Pe) + H2O
Not balanced or not checked.
Compounds:
- phosphatidate(2-) (MNXM1564049; vmhM:pa_hs), C5H5O8P*2, charge -2, SMILES [*]C(=O)OCC(COP(=O)([O-])[O-])OC([*])=O
- N-tridecanoyl-ethanolamine (MNXM905808; slm:000598189), C15H31NO2, charge 0, SMILES CCCCCCCCCCCCC(=O)NCCO
- 1-Tridecanoylglycerophosphoethanolamine (C13:0 Pe) (MNXM744821; biggM:pe13_hs), C18H38NO7P, charge 0, SMILES CCCCCCCCCCCCC(=O)OCC(O)COP(=O)(O)OCCN
- H2O (WATER; mnx:WATER), H2O, charge 0, SMILES [H]O[H]

The same reaction in each source database:
- VMH TRIDECETH: Water + 1-Tridecanoylglycerophosphoethanolamine (C13:0 Pe) => phosphatidate(2-) + Tridecanoyl Thanolamide (C13:0)
